Curated chemical-gene interactions, Comparative Toxicogenomics Database
Organism: Rattus norvegicus

The compound analog results in decreased activity of protein:
- Clcn1 (PMID 12890704)
- Clcnka (PMID 12130677)

The compound affects the activity of protein:
- Clcn1 (PMID 10217531)

Interactions in context:
- the compound affects the reaction [Chlorides binds to CLCN1 protein] (PMID 10217531)

Compound: 2-(4-chlorophenoxy)propionic acid (MeSH C048213)
